Curated chemical-gene interactions, Comparative Toxicogenomics Database
Organism: Mus musculus

The compound results in increased expression of mRNA:
- Abcb8, Abcc8, Acly, Adamts1, Adamts9, Adamtsl5, Add1, Akap12, Akt1, Angptl2, Ankhd1, Ap2a2, Arap2, Arhgap8, Arid5b, Arl4a, Arl5b, Atf3, Atl2, Bach1, Bcam, Bcr, Birc3, Bmpr2, Braf, Cald1, Ccdc141, Ccn2, Cd14, Cdc42ep4, Cdk16, Ceacam1, Cebpd, Cemip2, Cnksr3, Coro6, Cpd, Cpeb3, Crhr2, Cyb5r3, Dapk3, Dda1, Ddi2, Ddit4, Ddx41, Depp1, Dgat2, Dnajb5, Dnajc14, Drg2, Ednrb, Elovl1, Epn3, Errfi1, Exosc10, Fabp4, Fam117b, Fbln1, Filip1, Fkbp1a, Fkbp8, Fzd4, Fzr1, G6pc3, Gadd45b, Gadd45g, Gadd45gip1, Garre1, Gatad2b, Get3, Gfod1, Glul, Gna12, Gpd1, Gramd1b, Gtpbp2, Hbegf, Hif1a, Hnrnpab, Hspa4l, Ifi207, Ino80d, Irf2bp2, Isyna1, Kcna1, Kcnip2, Klf13, Kmt2e, Ldb1, Ldb3, Lgals9, Lims1, Lims2, Lipa, Lpgat1, Mbnl1, Mcam, Mgrn1, Mia3, Mical2, Mlf2, Mmp14, Mms19, Mpst, Msi2, Msrb3, Mta2, Myadml2, Myo1c, Naa15, Nbr1, Ncaph2, Ndrg1, Neu1, Nfia, Nfic, Nfkbia, Nr3c1, Nr4a3, Nrip1, Nt5e, P3h1, Pals1, Pank1, Pccb, Pcyt1a, Pde8a, Pdlim5, Pdpr, Pea15a, Peli2, Pias4, Pim3, Pip4k2c, Pld1, Plxna2, Pofut2, Ppargc1a, Ppp5c, Prelp, Prkcd, Prkch, Ptbp1, Ptdss2, Ptx3, Pum1, Qsox1, Rab1b, Ramp3, Rassf4 (PMID 33914522)
- Resf1, Rgcc, Rhobtb1, Rhou, Rnf125, Rnf167, Rnf4, Rora, S1pr1, Sdc4, Sephs2, Sgk1, Sh3glb2, Sigmar1, Slc10a6, Slc25a1, Slc29a1, Socs3, Sod3, Sord, Sptbn1, St3gal3, Stard10, Stx3, Sun1, Taok1, Tbx20, Tbx5, Tcf25, Tcf3, Tecr, Tgfb2, Thbs1, Thop1, Timp3, Tiparp, Tlr4, Tob2, Tom1, Tpgs1, Trabd, Trim2, Trim63, Trp53inp1, Ttn, Ttr, Vapb, Vps51, Wnk1, Wsb2, Xiap, Zbtb10, Zbtb38, Zbtb7a, Zfp91, Zftraf1 (PMID 33914522)

The compound results in decreased expression of mRNA:
- Abi1, Afdn, Alad, Aplnr, Aqp7, Arhgef15, Asb1, C87436, Cables2, Cactin, Capn1, Ccdc69, Cdc42ep2, Chst7, Cnot9, Cpeb2, Dact1, Deaf1, Dgcr2, Dgcr8, Dll4, Dnajc3, Dok4, Ednra, Egfl7, Esco1, Pheta1, Fam193a, Garem1, Gata4, Ggcx, Gmcl1, Hmg20a, Icmt, Il15ra, Jun, Kank3, Katnal1, Kdm5c, Khsrp, Kif3b, Lats2, Lin37, Map3k2, Map4k5, Meox2, Miga2, Mtmr4, Mycn, Myct1, Myo1h, Nfya, Pf4, Plekhh3, Plk2, Polr3d, Ppp1r3b, Praf2, Prox1, Pttg1ip, Rab2a, Rbm14, Repin1, Rgs3, Rgs4, Rpia, Rreb1, Scp2, Sdf2l1, Sertad3, Sipa1, Slc12a6, Slc12a7, Slc25a29, Slc44a2, Spata13, Spred1, Spring1, Srrm4, Srsf1, St3gal2, St8sia4, Strap, Taf2, Tarbp1, Tardbp, Tcf21, Tctn3, Tfrc, Tm2d1, Tmem263, Tmem82, Tppp, Tprkb, Trak1, Tril, Ubc, Ube3a, Usf3, Usp20, Wdfy3, Wdr48, Zbtb14, Zdhhc5, Zfp24, Zfp629, Zfp961, Zfta (PMID 33914522)

The compound affects the expression of mRNA:
- Cd2ap, Gna13 (PMID 33914522)

The compound results in increased activity of protein:
- Cth (PMID 23929717)

The compound results in decreased activity of protein:
- Mpst (PMID 23929717)

The compound affects the activity of protein:
- Tst (PMID 23929717)

Interactions in context:
- the compound inhibits the reaction [SLC39A8 protein results in increased uptake of Cadmium] (PMID 16638970)

Effects on cell and tissue processes:
- Melatonin inhibits the reaction [the compound results in increased cell death], in Substantia Nigra, Neurons (PMID 12325406)
- the compound results in increased cell death, in Substantia Nigra, Neurons (PMID 12325406)
- the compound results in decreased cytochrome-c oxidase activity, in Liver, Mitochondria (PMID 23929717)
- Melatonin inhibits the reaction [the compound results in increased membrane lipid catabolic process], in Brain, Mitochondria (PMID 12204540)
- the compound results in increased membrane lipid catabolic process, in Brain, Mitochondria (PMID 12204540)

Compound: Potassium Cyanide (MeSH D011190)
